geranyl pyrophosphate
Homo sapiens, Comparative Toxicogenomics Database, MeSH C015234

Interactions in context:
- [geranylgeraniol co-treated with geranyl pyrophosphate] results in decreased expression of HMGCR protein (PMID 19819230)
- [geranylgeraniol co-treated with geranyl pyrophosphate] results in decreased expression of RAP1A protein modified form (PMID 19819230)
